ACE2
Organism: Homo sapiens
Protein name: Angiotensin-converting enzyme 2

Ligands in cell-cell communication lists:
LSR (Lipolysis-stimulated lipoprotein receptor): listed by ConnectomeDB2025; PMID 39443717
TNFRSF11A (Tumor necrosis factor receptor superfamily member 11A): listed by Cellinker (via LIANA)
TNFRSF11B (Tumor necrosis factor receptor superfamily member 11B): listed by Cellinker (via LIANA)